Effects of morphine on neuronal transmission in the descending pain pathway
The Contribution of the Descending Pain Modulatory Pathway in Opioid Tolerance. Lindsay M. Lueptow, et al. Front Neurosci. 2018;12:886. PMC6278175, F1

The effects of morphine on neuronal transmission in the descending pain pathway. In the naïve state, GABAergic interneurons in the periaqueductal gray (PAG) fire tonically, thereby producing a steady release of GABA and inhibition of PAG output neurons. Upon administration of acute morphine, postsynaptic mu opioid receptor (MOPr) activate GIRK channels via Gα proteins resulting in K+ release and hyperpolarization of the neuron. Additionally, MOPr activate Gi/o proteins, which result in the inhibition of adenylyl cyclase (AC) and decrease cAMP production. Morphine binding of presynaptic MOPr inhibits voltage dependent calcium (Ca2+) conductances via Gβγ proteins and activated voltage dependent potassium conductances (Kv) via Phospholipase A (PLA). Overall, these two mechanisms block release of the neurotransmitter GABA, therefore suppressing inhibition, increasing output, of the PAG neurons projecting to the rostral ventromedial medulla (RVM). Acute morphine treatment also activates toll-like receptor 4 (TLR4) receptors on astrocytes and microglia in the PAG inducing several signaling cascades.
